Pathway: LPS core biosynthesis
Organism: Chromobacterium violaceum (strain ATCC 12472 / DSM 30191 / JCM 1249 / CCUG 213 / NBRC 12614 / NCIMB 9131 / NCTC 9757 / MK)

Class: Bacterial outer membrane biogenesis

Member: ADP-L-glycero-D-manno-heptose-6-epimerase, gene hldD (CV_3038), UniProt Q7NTL6, EC 5.1.3.20
  ADP-D-glycero-beta-D-manno-heptose = ADP-L-glycero-beta-D-manno-heptose [RHEA:17577]
  Cofactors: NADP(+)
  Function: Catalyzes the interconversion between ADP-D-glycero-beta-D-manno-heptose and ADP-L-glycero-beta-D-manno-heptose via an epimerization at carbon 6 of the heptose.
